Organism: Mus musculus

Ligands in cell-cell communication lists:
Lep (Leptin): listed by Cain 2020, CellTalkDB, Yuzwa 2016; PMID 25063754
Apod (Apolipoprotein D): listed by Cain 2020
H2-Ob: listed by Yuzwa 2016

Receptor: Leprot
Protein name: Leptin receptor gene-related protein